HCMV UL138 substains STAT1 activation during viral latency (Human-Cytomegalovirus)
GO-CAM causal activity model. Organism: Homo sapiens, Human herpesvirus 5 strain Merlin.
Gene products: STAT1, UL138, USP1, WDR48

Steps, upstream to downstream:
1. molecular adaptor activity, enabled by UL138 [PMID 37289831]
   input: WDR48 [PMID 37289831]; USP1 [PMID 37289831]
   occurs in: host cell Golgi membrane [PMID 34903048]
   part of: positive regulation of receptor signaling pathway via JAK-STAT [PMID 37289831]
   provides input for step 2 (WDR48 deubiquitinase activator activity) [PMID 37289831]

2. deubiquitinase activator activity, enabled by WDR48 [PMID 18082604]
   input: USP1 [PMID 18082604]
   occurs in: cytoplasm [PMID 18032488]
   part of: positive regulation of receptor signaling pathway via JAK-STAT [PMID 37289831]
   directly positively regulates (+) step 3 (USP1 cysteine-type deubiquitinase activity) [PMID 18082604]

3. cysteine-type deubiquitinase activity, enabled by USP1 [PMID 18082604]
   occurs in: nucleus [PMID 18082604]
   part of: positive regulation of receptor signaling pathway via JAK-STAT [PMID 37289831]
   indirectly positively regulates (+) step 4 (STAT1 DNA-binding transcription factor activity) [PMID 18082604]

4. DNA-binding transcription factor activity, enabled by STAT1 [PMID 10973496]
   occurs in: nucleus [PMID 26479788]
   part of: cell surface receptor signaling pathway via JAK-STAT [PMID 11972023]